Ligand: Fgf13
Organism: Mus musculus
Protein name: Fibroblast growth factor 13

Receptors in cell-cell communication lists:
- Fgfr1 (Fibroblast growth factor receptor 1): listed by Cain 2020, CellTalkDB, Ding 2016, LIANA mouse consensus, NicheNet v1, OmniPath ligrecextra, Skelly 2018; PMID 23403721, 16597617
- Fgfr2 (Fibroblast growth factor receptor 2): listed by Cain 2020, CellTalkDB, Ding 2016, LIANA mouse consensus, NicheNet v1, Skelly 2018; PMID 16597617
- Fgfr3 (Fibroblast growth factor receptor 3): listed by Cain 2020, CellTalkDB, Ding 2016, LIANA mouse consensus, NicheNet v1, Skelly 2018; PMID 16597617
- Fgfr4 (Fibroblast growth factor receptor 4): listed by Cain 2020, CellTalkDB, LIANA mouse consensus, NicheNet v1, Skelly 2018; PMID 16597617
- Scn5a (Sodium channel protein type 5 subunit alpha): listed by Baccin 2020, Cain 2020, CellTalkDB, LIANA mouse consensus, Skelly 2018; GrowthFactor; secreted ligand; curators' verdict: not expressed; PMID 21817159
- Egfr (Epidermal growth factor receptor): listed by Cain 2020, LIANA mouse consensus, OmniPath ligrecextra, Skelly 2018; stimulation; PMID 32196115
- Scn8a (Sodium channel protein type 8 subunit alpha): listed by Baccin 2020, Cain 2020, LIANA mouse consensus, Skelly 2018; GrowthFactor; secreted ligand; curators' verdict: not expressed; PMID 15282281
- A0A0J9YTW4: listed by OmniPath ligrecextra; inhibition; PMID 20679355, 15282281
- A0A0J9YUX1: listed by OmniPath ligrecextra; PMID 16597617
- A0A0R4IZY3: listed by OmniPath ligrecextra; PMID 16597617
- E9QK53: listed by OmniPath ligrecextra; PMID 16597617
- Prnp (Major prion protein): listed by NicheNet v1; predicted